# Uncharacterized protein conserved hypothetical protein (PA1926); also called ycaO

Organism: Pseudomonas aeruginosa PAO1
Location: Cytoplasmic